MNXR117192: reaction in the MetaNetX namespace

Reaction: N-debenzoyl-(3'-RS)-2'-deoxytaxol + a reduced flavin + O2 = 3'-N-debenzoyltaxol + an oxidized flavin + H2O
Not balanced or not checked.
Compounds:
- N-debenzoyl-(3'-RS)-2'-deoxytaxol (MNXM3066; metacycM:CPD-12845), C40H48NO12, charge 1, SMILES CC(=O)O[C@H]1C(=O)[C@@]2(C)[C@H]([C@H](OC(=O)C3=CC=CC=C3)[C@]3(O)C[C@H](OC(=O)C[C@@H]([NH3+])C4=CC=CC=C4)C(C)=C1C3(C)C)[C@]1(OC(C)=O)CO[C@@H]1C[C@@H]2O
- a reduced flavin (MNXM728238; chebi:62787), C12H11N4O2*, charge 0, SMILES [*]N1C2=CC(C)=C(C)C=C2NC2=C1NC(=O)NC2=O
- O2 (MNXM735438; chebi:15379), O2, charge 0, SMILES O=O
- 3'-N-debenzoyltaxol (MNXM3067; chebi:63863), C40H48NO13, charge 1, SMILES CC(=O)O[C@H]1C(=O)[C@@]2(C)[C@H]([C@H](OC(=O)C3=CC=CC=C3)[C@]3(O)C[C@H](OC(=O)[C@H](O)[C@@H]([NH3+])C4=CC=CC=C4)C(C)=C1C3(C)C)[C@]1(OC(C)=O)CO[C@@H]1C[C@@H]2O
- an oxidized flavin (MNXM729100; chebi:60531), C12H8N4O2*, charge -1, SMILES [*]N1C2=CC(C)=C(C)C=C2N=C2C(=O)[N-]C(=O)N=C21
- H2O (WATER; mnx:WATER), H2O, charge 0, SMILES [H]O[H]
EC numbers: 1.14.14

The same reaction in each source database:
- MetaCyc RXN-11851: N-debenzoyl-(3'-RS)-2'-deoxytaxol + a reduced [NADPH-hemoprotein reductase] + dioxygen => N-debenzoyl-(3'-RS)-taxol + an oxidized [NADPH-hemoprotein reductase] + H2O
